Category: BAF complex subunits
Organism: Homo sapiens
Source: HGNC, mainclass

Members (26):
ACTB, ACTL6A, ACTL6B, ARID1A, ARID1B, BCL11A, BCL11B, BCL7A, BCL7B, BCL7C, BRD9, DPF1, DPF2, DPF3, PHF10, SMARCA2, SMARCA4, SMARCB1, SMARCC1, SMARCC2, SMARCD1, SMARCD2, SMARCD3, SMARCE1, SS18, SS18L1